Reaction: UDP + apigenin 7-O-[beta-D-apiosyl-(1->2)-beta-D-glucoside] + H(+) = UDP-alpha-D-apiose + apigenin 7-O-beta-D-glucoside
Mass and charge balanced.
Compounds:
- UDP (MNXM1102128; chebi:58223), C9H11N2O12P2, charge -3, SMILES O=C1C=CN([C@@H]2O[C@H](COP(=O)([O-])OP(=O)([O-])[O-])[C@@H](O)[C@H]2O)C(=O)N1
- apigenin 7-O-[beta-D-apiosyl-(1->2)-beta-D-glucoside] (MNXM1371938; metacycM:7-O-BETA-D-APIOFURANOSYL-12-BETA-D-GLU), C26H27O14, charge -1, SMILES O=C1C=C(C2=CC=C(O)C=C2)OC2=C1C([O-])=CC(O[C@@H]1O[C@H](CO)[C@@H](O)[C@H](O)[C@H]1O[C@H]1OC[C@](O)(CO)[C@H]1O)=C2
- H(+) (MNXM1; mnx:PROTON), H, charge 1, SMILES [H+]
- UDP-alpha-D-apiose (MNXM1108327; chebi:73883), C14H20N2O16P2, charge -2, SMILES O=C1C=CN([C@@H]2O[C@H](COP(=O)([O-])OP(=O)([O-])O[C@H]3OC[C@](O)(CO)[C@H]3O)[C@@H](O)[C@H]2O)C(=O)N1
- apigenin 7-O-beta-D-glucoside (MNXM2794; chebi:77722), C21H19O10, charge -1, SMILES O=C1C=C(C2=CC=C(O)C=C2)OC2=C1C([O-])=CC(O[C@@H]1O[C@H](CO)[C@@H](O)[C@H](O)[C@H]1O)=C2

The same reaction in each source database:
- MetaCyc: UDP-D-apiose + apigenin 7-O-beta-D-glucoside => apigenin 7-O-[beta-D-apiosyl-(1->2)-beta-D-glucoside] + UDP + H+

Names: flavone apiosyltransferase
EC numbers: 2.4.2.25 (flavone apiosyltransferase)
Source identifiers: MetaCyc FLAVONE-APIOSYLTRANSFERASE-RXN
MetaNetX MNXR198172
